Organism: Clostridium botulinum (strain Alaska E43 / Type E3)

Regulator: Arginine repressor, gene argR (CLH_2163), UniProt B2V4R0
  Location: Cytoplasm
  Function: Regulates arginine biosynthesis genes.

Sub-pathway: N(2)-acetyl-L-ornithine from L-glutamate
Step 3 of 4: N-acetyl-gamma-glutamyl-phosphate reductase, gene argC (CLH_2867), UniProt B2UYI2, EC 1.2.1.38
  N-acetyl-L-glutamate 5-semialdehyde + phosphate + NADP(+) = N-acetyl-L-glutamyl 5-phosphate + NADPH + H(+) [RHEA:21588]
  Location: Cytoplasm
  Evidence for the pathway: by sequence model

Sub-pathway: carbamoyl phosphate from bicarbonate
Step 1 of 1: Carbamoyl phosphate synthase large chain, gene carB (CLH_0055), UniProt B2UX86, EC 6.3.4.16, 6.3.5.5
  hydrogencarbonate + L-glutamine + 2 ATP + H2O = carbamoyl phosphate + L-glutamate + 2 ADP + phosphate + 2 H(+) [RHEA:18633]
  hydrogencarbonate + NH4(+) + 2 ATP = carbamoyl phosphate + 2 ADP + phosphate + 2 H(+) [RHEA:18029]
  Cofactors: Mg(2+), Mn(2+)
  Evidence for the pathway: by sequence model

Sub-pathway: L-arginine from L-ornithine and carbamoyl phosphate
Step 2 of 3: Argininosuccinate synthase, gene argG (CLH_2865), UniProt B2UYI0, EC 6.3.4.5
  L-citrulline + L-aspartate + ATP = 2-(N(omega)-L-arginino)succinate + AMP + diphosphate + H(+) [RHEA:10932]
  Location: Cytoplasm
  Evidence for the pathway: by sequence model
Step 3 of 3: Argininosuccinate lyase, gene argH (CLH_2866), UniProt B2UYI1, EC 4.3.2.1
  2-(N(omega)-L-arginino)succinate = fumarate + L-arginine [RHEA:24020]
  Location: Cytoplasm
  Evidence for the pathway: by sequence model

Pathway: L-arginine biosynthesis (amino-acid biosynthesis) in Clostridium botulinum (strain Alaska E43 / Type E3).
